Extended synaptotagmin-2 (gene ESYT2, UniProt A0FGR8, HMDBP07672, locus 7q36.3); also called Chr2Syt, E-Syt2

Organism: Homo sapiens
Location: Cell membrane; Multi-pass membrane protein
Specific function: May play a role as calcium-regulated intrinsic membrane protein
Domains: C2 (PF00168)

Associated metabolites
Calcium

References
PMID 14702039, PMID 15489334, PMID 18669648, PMID 19690332, PMID 18691976, PMID 19369195, PMID 17924679, PMID 12168954, PMID 17974005, PMID 12690205, PMID 10574462, PMID 17360437, PMID 11543631